Candidate Homo sapiens genes, from OCR of the figure and alias matching: EED, APC, CDH1, TLR3, CTNNB1, MMP9

Caption: Summary of the main findings. a Steady-state: cytosolic β-catenin is phosphorylated by the GSK complex and targeted to the proteasome for degradation. b Wnt ligand production after TGF-β exposure stabilize GSK complex at the cell membrane and reduce β-catenin degradation. c Then, the massive relocation of β-catenin after poly(I:C) treatment, fuels the Wnt/β-catenin pathway and allows β-catenin translocation in the nucleus for MMP-9 expression
Paper: TLR3 promotes MMP-9 production in primary human airway epithelial cells through Wnt/β-catenin signaling. P.-J. Royer, et al. Respir Res. 2017;18:208. PMC5729411, F7
Pathway figure: Summary of the main findings
